Eya4 (MGI:MGI:1337104)
GO-CAM causal activity model. Organism: Mus musculus.

Annotated activities:
- Eya4 acts causally upstream of or within sensory perception of sound [mutant phenotype: PMID 18219393]
- Eya4 acts causally upstream of or within middle ear morphogenesis [mutant phenotype: PMID 18219393]